Pathway figure: Roles of BLH Transcription Factors in Plant Development and Environmental Response
Paper: The Roles of BLH Transcription Factors in Plant Development and Environmental Response. Xiaolin Niu, et al. Int J Mol Sci. 2022 Apr;23(7):3731. PMC8998993, F3

Caption: Role of BLHs in light, stress and hormone signaling pathways. The composition of BLH signal pathway is divided into three parts, which is represented by three different colors. Light signals are described in green, stress signals in yellow and hormone signals in orange. The main downstream genes and downstream signaling pathways are described in rectangular boxes. BLH protein and its interacting proteins were described by oval box. Arrows indicate promotion and vertical lines indicate repression. Gene prefixes represent different species (At: Arabidopsis thaliana; Sl: Solanum lycopersicum; St: Solanum tuberosum; Gh: Gossypium hirsutum; Ps: Medicago truncatula; Os: Oryza sativa; Gm: Glycine max L.).
